C2CD4B (Homo sapiens): relations recorded in Comparative Toxicogenomics Database

C2CD4B is affected by 4,4'-sulfonyldiphenol [PMID 31601247]; Arsenic [PMID 32525701]; N(alpha)-methyl-L-tryptophan [PMID 31054353]; S-(1,2-dichlorovinyl)-L-cysteine [PMID 35811015]; aflatoxin B1 [PMID 27153756]; benzo[a]pyrene [PMID 27901495]; bisphenol A [PMID 31601247]; clothianidin [PMID 31626844]; fulvestrant [PMID 31601247]; lipopolysaccharide [PMID 35811015]; nickel atom [PMID 24768652, 25583101]; silicon dioxide [PMID 23806026, 25895662].